GRM8 (glutamate receptor, metabotropic 8)
Signalling relations curated in SPIKE. Organism: Homo sapiens.

- Member of: GLUTAMATE receptors (family)